Reaction: P1,P4-Bis(5-xanthosyl)tetraphosphate + H2O = XTP + XMP
Not balanced or not checked.

The same reaction in each source database:
- BiGG: 2 H+ + Xanthosine 5'-phosphate + XTP = H2O H2O + P1,P4-Bis(5-xanthosyl)tetraphosphate

Names: Xp4Xhydrolase,asymmetrically

Source identifiers: BiGG XP4XH1
MetaNetX MNXR163286
